EC 2.7.4.9: dTMP kinase (BRENDA) (part 1 of 6)
Reaction: ATP + dTMP = ADP + dTDP
Class: Transferases > Transferring phosphorus-containing groups > Phosphotransferases with a phosphate group as acceptor
Synonyms: ATP: TMP phosphotransferase, Cdc8, deoxythymidine 5'-monophosphate kinase, deoxythymidine monophosphate kinase, dTMP kinase, dTMP kinases, dTMPK, human thymidine monophosphate kinase (hTMPK), kinase, thymidine monophosphate (phosphorylating), kinase, thymidylate (phosphorylating), S. aureus thymidylate kinase, thymidine 5'-monophosphate kinase, thymidine monophosphate kinase, thymidylate kinase, thymidylate monophosphate kinase, thymidylic acid kinase, thymidylic kinase, TMK, TMP kinase, TMPK, TMPKmt
BRENDA pathways: purine metabolism; pyrimidine metabolism; vitamin B1 metabolism
KEGG pathways: Biosynthesis of secondary metabolites; Purine metabolism; Pyrimidine metabolism; Thiamine metabolism
MetaCyc pathways: adenosine ribonucleotides de novo biosynthesis; purine deoxyribonucleosides salvage; pyrimidine deoxyribonucleosides salvage; pyrimidine deoxyribonucleotide phosphorylation; pyrimidine deoxyribonucleotides biosynthesis from CTP; pyrimidine deoxyribonucleotides de novo biosynthesis I; pyrimidine deoxyribonucleotides de novo biosynthesis II; pyrimidine deoxyribonucleotides de novo biosynthesis III; pyrimidine deoxyribonucleotides de novo biosynthesis IV; superpathway of pyrimidine deoxyribonucleotides de novo biosynthesis (E. coli); thiamine diphosphate biosynthesis I (E. coli); thiamine diphosphate biosynthesis II (Bacillus); thiamine diphosphate salvage I; thiamine diphosphate salvage II

Bone, R.; Cheng, Y.C.; Wolfenden, R. Inhibition of adenosine and thymidylate kinases by bisubstrate analogs (1986), J. Biol. Chem., 261, 16410-16413.
Organisms: Homo sapiens
Inhibitors (-): P1-(adenosine 5')-P4-(thymidine 5')-tetraphosphate; P1-(adenosine 5')-P5-(thymidine 5')-pentaphosphate; P1-(Adenosine 5')-P6-(thymidine 5')-hexaphosphate
Ki: 0.00018 mM for P1-(Adenosine 5')-P6-(thymidine 5')-hexaphosphate (pH 7.5, 37°C, with dTMP as variable substrate and ATP as cosubstrate); 0.0002 mM for P1-(Adenosine 5')-P6-(thymidine 5')-hexaphosphate (pH 7.5, 37°C, with ATP as variable substrate and dTMP as cosubstrate); 0.00047 mM for P1-(adenosine 5')-P5-(thymidine 5')-pentaphosphate (pH 7.5, 37°C, with dTMP as variable substrate and ATP as cosubstrate); 0.0006 mM for P1-(adenosine 5')-P5-(thymidine 5')-pentaphosphate (pH 7.5, 37°C, with ATP as variable substrate and dTMP as cosubstrate); 0.0175 mM for P1-(adenosine 5')-P4-(thymidine 5')-tetraphosphate (pH 7.5, 37°C, with dTMP as variable substrate and ATP as cosubstrate); 0.0209 mM for P1-(adenosine 5')-P4-(thymidine 5')-tetraphosphate (pH 7.5, 37°C, with ATP as variable substrate and dTMP as cosubstrate)
Source tissue: blast cell (peripheral blast cell obtained from acute myelocytic leukemia patients)

Kielley, R.K. Purification and properties of thymidine monophosphate kinase from mouse hepatoma (1970), J. Biol. Chem., 245, 4204-4212.
Organisms: Mus musculus
Substrates and products: ATP + dTMP <=> ADP + dTDP; ATP + dUMP <=> ADP + dUDP (23% of the activity with dTMP); dATP + dTMP <=> dADP + dTDP (70.1% of the activity with ATP)
Metals and ions: Mg2+ (required, concentration range for maximal activity is From Mg:ATP ratios of 1 to 3 with an optimum around 1.3 to 1.5)
Inhibitors (-): 2-mercaptoethanol (0.4 mM); ADP (100 nM, 64% inhibition); Ca2+; CH2ATP (100 nM, 23% inhibition); dADP (100 nM, 57% inhibition); dATP (100 nM, 15% inhibition); dGTP (100 nM, 12% inhibition); dTDP (100 nM, 39% inhibition); GDP (100 nM, 21% inhibition); Mn2+ (slight inhibition)
Ki: 0.25 mM for ADP (pH 7.4, 37°C)
KM: 0.19 mM for dTMP (pH 7.4, 37°C)
Specific activity: 12.76 µmol/min/mg
Source tissue: hepatoma ascites cell
pH optimum: 7
Stability: dTDP and dTTP are effective as enzyme stabilizer; the stability of the enzyme is maintained during purification by the constant presence of dTMP and 2-mercaptoethanol and by the elimination of substrate-destoying phosphatase activity
Purification: the stability of the enzyme is maintained during purification by the constant presence of dTMP and 2-mercaptoethanol and by the elimination of substrate-destoying phosphatase activity

Tamiya, N.; Yusa, T.; Yamaguchi, Y.; Tsukifuji, R.; Kuroiwa, N.; Moriyama, Y.; Fujimura, S. Co-purification of thymidylate kinase and cytosolic thymidine kinase from human term placenta by affinity chromatography (1989), Biochim. Biophys. Acta, 995, 28-35.
Organisms: Homo sapiens
Substrates and products: ATP + dTMP -> ADP + dTDP; CTP + dTMP -> CDP + dTDP (56% of the activity with ATP); dATP + dTMP -> dADP + dTDP (99% of the activity with ATP); dCTP + dTMP -> dCDP + dTDP (45% of the activity with ATP); dGTP + dTMP -> dGDP + dTDP (59% of the activity with ATP); GTP + dTMP -> GDP + dTDP (60% of the activity with ATP); UTP + dTMP -> UDP + dTDP (60% of the activity with ATP)
Inhibitors (-): ADP (0.5 mM, 33% inhibition); dADP (0.5 mM, 34% inhibition); dGDP (0.5 mM, 23% inhibition); dTDP (0.5 mM, 91% inhibition); dUDP (0.5 mM, 42% inhibition)
KM: 0.0049 mM for dTMP (pH 7.4, 37°C); 0.62 mM for ATP (pH 7.4, 37°C); 0.62 mM for ATP (ATP in form of MgATP2-)
Specific activity: 0.833 µmol/min/mg
Source tissue: placenta (term placenta)
Subunits: dimer (2 * 24000, SDS-PAGE)
Molecular weight: 24000 Da (2 * 24000, SDS-PAGE); 50000 Da (gel filtration)

Jong, A.Y.S.; Campbell, J.L. Characterization of Saccharomyces cerevisiae thymidylate kinase, the CDC8 gene product. General properties, kinetic analysis, and subcellular localization (1984), J. Biol. Chem., 259, 14394-14398.
Organisms: Saccharomyces cerevisiae
Substrates and products: ATP + 5-iodo-dUMP -> ADP + 5-iodo-dUDP (34% of the activity with dTMP); ATP + dTMP -> ADP + dTDP; ATP + dUMP -> ADP + dUDP (31% of the activity with dTMP); CTP + dTMP -> CDP + dTDP (26% of the activity with ATP); dATP + dTMP -> dADP + dTDP (92% of the activity with ATP); dCTP + dTMP -> dCDP + dTDP (49% of the activity ATP); dGTP + dTMP -> dGDP + dTDP (42% of the activity with ATP); GTP + dTMP -> GDP + dTDP (35% of the activity with ATP); UTP + dTMP -> UDP + dTDP (36% of the activity with ATP)
Metals and ions: Co2+ (divalent cation required, Co2 can fully substitute for Mg2+); Fe2+ (divalent cation required, Fe2+ can fully substitute for Mg2+); Mg2+ (divalent cation required); Mn2+ (divalent cation required, Mn2+ can fully substitute for Mg2+); NaCl (from 0-0.5 M does not affect activity); Ni2+ (divalent cation required, Ni2+ can fully substitute for Mg2+)
Inhibitors (-): (NH4)2SO4 (0.35 M, 50% inhibition); 5-iodo-dUMP (2.5 mM, 30% inhibition); ADP (2.5 mM, 24% inhibition); dADP (2.5 mM, 23% inhibition); dTDP (2.5 mM, 75% inhibition); dTTP (2.5 mM, 17% inhibition); dUDP (2.5 mM, 15% inhibition); dUMP (2.5 mM, 19% inhibition); KCl (0.5 M, 10% inhibition); thymidine (2.5 mM, 40% inhibition)
Ki: 0.62 mM for dTDP (pH 8.0, 37°C)
Localisation: cytoplasm; mitochondrion (no activity in mitochondria); nucleus
pH optimum: 6-9
pH range: 5-9 (pH 5: about 45% of maximal activity, pH 6-9: optimum)
Thermal stability: 50 °C (10 min, in absence of substrate activity decreases to 32% of the initial activity, completely stable in presence of 10 mM dTMP); 60 °C (10 min, in absence of substrate activity decreases to 1% of the initial activity, partial protection in presence of 10 mM dTMP)

Chen, M.C.; Walker, J.; Prusoff, W.H. Kinetic studies of herpes simplex virus type 1-encoded thymidine and thymidylate kinase, a multifunctional enzyme (1979), J. Biol. Chem., 254, 10747-10753.
Organisms: Human alphaherpesvirus 1
Protein: thymidine/thymidylate multifunctional kinase
Reaction and mechanism: ATP + dTMP = ADP + dTDP (addition of substrates to the enzyme is random, while release of the products is ordered)
Substrates and products: thymidine/thymidylate multifunctional kinase
Inhibitors (-): 5-iodo-5'-fluoro-2',5'-dideoxyuridine; 5-iodo-dUMP (competitive versus both thymidylate and thymidine); ADP (ADP*Mg2+ product inhibition, competitive versus MgATP2-, noncompetitive versus thymidylate); dTDP (product inhibition, competitive versus MgATP2-); dTTP (competitive versus both thymidine and thymidylate); MgADP-
Ki: 0.0006 mM for 5-iodo-5'-fluoro-2',5'-dideoxyuridine (versus thymidylate); 0.0009 mM for 5-iodo-5'-fluoro-2',5'-dideoxyuridine (versus thymidine); 0.05 mM for dTTP (verus thymidylate); 0.059 mM for dTDP (versus thymidylate); 0.06 mM for MgADP- (versus ATP*Mg2+); 0.062 mM for dTTP (versus thymidine); 0.1 mM for MgADP- (versus thymidylate)

Lee, L.S.; Cheng, Y.C. Human thymidylate kinase. Purification, characterization, and kinetic behavior of the thymidylate kinase derived from chronic myelocytic leukemia (1977), J. Biol. Chem., 252, 5686-5691.
Organisms: Homo sapiens
Substrates and products: dATP + dTMP -> dADP + dTDP (dATP is as active as ATP); dGTP + dTMP -> dGDP + dTDP (42% of the activity with ATP); GTP + dTMP -> GDP + dTDP (38% of maximal activity)
Inhibitors (-): ADP; dADP; dTDP; dTTP; thymidine (0.77 mM, 27% inhibition)
Ki: 0.75 mM for dTTP
KM: 0.13 mM for dATP (pH 7.2, 37°C); 0.25 mM for ATP (pH 7.2, 37°C); 0.33 mM for GTP (pH 7.2, 37°C); 0.45 mM for dGTP (pH 7.2, 37°C)
Specific activity: 0.809 µmol/min/mg
Source tissue: blast cell (of chronic myelocytic leukemia)

Smith, L.K.; Eakin, R.E. Partial purification and characterization of thymidylate kinase from embryonic chick liver (1975), Arch. Biochem. Biophys., 167, 61-71.
Organisms: Gallus gallus
Metals and ions: Mg2+ (requirement of a Mg2+:ATP ratio greater than 1.0 and for optimal activity there is a requirement of an additional 2-3 mM Mg2+ above the concentration of ATP); Mn2+ (can partially replace Mg2+ requirement)
Inhibitors (-): ADP (25% inhibition); dATP (0.4 mM, 12% inhibition, adult liver); dTDP (0.4 mM, 48% inhibition); dTTP (0.4 mM, 43% inhibition)
Specific activity: 0.188 µmol/min/mg
Source tissue: liver (embryonic and adult)
Molecular weight: 46000 Da (gel filtration)
pH optimum: 7.5
Stability: the enzyme is very labile and can be stabilized for long periods of time by its substrate thymidine 5'-monophosphate in the presence of 2-mercaptoethanol
Purification: partial

Rossi, M.; Woodward, D.O. Enzymes of deoxythymidine triphosphate biosynthesis in Neurospora crassa mitochondria (1975), J. Bacteriol., 121, 640-647.
Organisms: Neurospora crassa
Localisation: mitochondrion the enzyme is loosely bound to mitochondrial membrane

Cheng, Y.C.; Prusoff, W.H. Mouse ascites sarcoma 180 thymidylate kinase. General properties, kinetic analysis, and inhibition studies (1973), Biochemistry, 12, 2612-2619.
Organisms: Mus musculus
Substrates and products: ATP + dTMP -> ADP + dTDP; CTP + dTMP -> CDP + dTDP (no activity with CTP); dATP + dTMP -> dADP + dTDP; dCTP + dTMP -> dCDP + dTDP (no activity with dCTP); dGTP + dTMP -> dGDP + dTDP (no activity with dGTP); GTP + dTMP -> GDP + dTDP (no activity with GTP); UTP + dTMP -> UDP + dTDP (no activity with UTP)
Inhibitors (-): 5'-aminodeoxythymidine; 5'-carboxyldeoxythymidine; 5'-chlorodeoxythymidine; 5'-iododeoxythymidine; ADP; dTTP (potent feedback inhibitor of dTMP); TDP; thymidine
Ki: 0.02 mM for 5'-chlorodeoxythymidine (pH 7.5, 37°C); 0.027 mM for dTTP (pH 7.5, 37°C); 0.03 mM for dTDP (pH 7.5, 37°C); 0.03 mM for 5'-carboxyldeoxythymidine (pH 7.5, 37°C); 0.13 mM for 5'-aminodeoxythymidine (pH 7.5, 37°C)
KM: 1.1 mM for MgdATP2-; 1.5 mM for ATP (pH 7.5, 37°C); 1.5 mM for ATP (ATP in form of MgATP2-)
Specific activity: 0.024 µmol/min/mg
Source tissue: S-180 cell
Molecular weight: 33000 Da (sucrose density gradient centrifugation)
Thermal stability: 41 °C (10 min, inactivation when dTMP concentration is below 0.05 mM)
Stability: the enzyme is very unstable and may be stabilized in the presence of 2-mercaptoethanol with dTMP, dTDP, or ADP but not with ATP, MgATP2- or mercaptoethanol alone
Storage: -70°C, 1 week without significant loss of activity
Purification: partial

de Groot, E.J.; Schweiger, H.G. Thymidylate kinase from Acetabularia. I. Properties of the enzyme (1983), J. Cell Sci., 64, 13-25.
Organisms: Acetabularia acetabulum
Activators (+): freezing at -70°C and then thawing results in an increase in activity
Inhibitors (-): dTTP
Localisation: chloroplast
pH optimum: 7 (and a second optimum at pH 8.8); 8.8 (and a second optimum at pH 7.0)
Temperature optimum: 45 °C

Nelson, D.J.; Carter, C.E. Purification and characterization of Thymidine 5-monophosphate kinase from Escherichia coli B (1969), J. Biol. Chem., 244, 5254-5262.
Organisms: Escherichia coli, Escherichia coli B / ATCC 11303
Substrates and products: ATP + 5-iodo-2'-dUMP -> ADP + 5-iodo-2'-dUDP (60% of the maximal activity with dTMP) [Escherichia coli]; ATP + dTMP -> ADP + dTDP [Escherichia coli, Escherichia coli B / ATCC 11303]; ATP + dUMP -> ADP + dUDP (at 15% of the activity with dTMP) [Escherichia coli, Escherichia coli B / ATCC 11303]; CTP + dTMP -> CDP + dTDP (about 30% of the activity with ATP) [Escherichia coli, Escherichia coli B / ATCC 11303]; dATP + dTMP -> dADP + dTDP (about 80% of the activity with ATP) [Escherichia coli, Escherichia coli B / ATCC 11303]; dCTP + dTMP -> dCDP + dTDP (about 20% of the activity with ATP) [Escherichia coli]; dGTP + dTMP -> dGDP + dTDP (about 10% of maximal activity with ATP) [Escherichia coli, Escherichia coli B / ATCC 11303]; dTTP + dTMP -> dTDP (about 3% of the activity with ATP) [Escherichia coli]
Metals and ions: Co2+ (18% of maximal activation with Mg2+) [Escherichia coli]; Mg2+ (absolute requirement for divalent cation. When Mg2+ is equal to ATP, the rate of dTMP kinase reaction is maximal) [Escherichia coli]; Mn2+ (41% of maximal activation with Mg2+) [Escherichia coli]
Inhibitors (-): 5-iodo-2'-dUMP [Escherichia coli]; dCTP [Escherichia coli]; dTTP [Escherichia coli]; dUMP [Escherichia coli]; NaCl (0.1 M, 25% inhibition) [Escherichia coli]; NH4Cl (0.4 M, 75% inhibition) [Escherichia coli]
Ki: 0.4 mM for 5-iodo-2'-dUMP (pH 7.8, 37°C) [Escherichia coli]
KM: 0.24 mM for dTMP (pH 7.8, 37°C) [Escherichia coli]; 1.2 mM for ATP (pH 7.8, 37°C) [Escherichia coli]
Molecular weight: 65000 Da (gel filtration, sucrose density gradient centrifugation) [Escherichia coli]
pH optimum: 7.8 [Escherichia coli]
pH range: 7-8.7 (pH 7.0: about 50% of maximal activity, pH 8.7: about 40% of maximal activity) [Escherichia coli]
Storage: -70°C, 1 year, 20-30% loss of activity [Escherichia coli]; 2°C, half-life of about 1 month [Escherichia coli]

Jong, A.Y.S.; Kuo, C.l.; Campbell, J.L. The CDC8 gene of yeast encodes thymidylate kinase (1984), J. Biol. Chem., 259, 11052-11059.
Organisms: Saccharomyces cerevisiae
Subunits: x * 25000, SDS-PAGE; x * 24792, calculation from nucleotide sequence
Molecular weight: thymidylate kinase is the product of the CDC8 gene; 24792 Da (x * 24792, calculation from nucleotide sequence); 25000 Da (x * 25000, SDS-PAGE)

Ostermann, N.; Segura-Pena, D.; Meier, C.; Veit, T.; Monnerjahn, C.; Konrad, M.; Lavie, A. Structures of human thymidylate kinase in complex with prodrugs: implications for the structure-based design of novel compounds (2003), Biochemistry, 42, 2568-2577.
Organisms: Homo sapiens
Protein: DTYMK (P23919)
Substrates and products: ATP + 2',3'-didehydro-2',3'-dideoxythymidine 5'-monophosphate -> ADP + 2',3'-didehydro-2',3'-dideoxythymidine 5'-diphosphate; ATP + 3'-amino-3'-deoxythymidine 5'-monophosphate -> ADP + 3'-amino-3'-deoxythymidine 5'-diphosphate; ATP + 3'-azido-3'-deoxythymidine 5'-monophosphate -> ADP + 3'-azido-3'-deoxythymidine 5'-diphosphate; ATP + 3'-fluoro-3'-deoxythymidine 5'-monophosphate -> ADP + 3'-fluoro-3'-deoxythymidine 5'-diphosphate; ATP + ddTMP -> ?; ATP + dTMP -> ADP + dTDP; direct correlation between the rate of phosphorylation of an NMP and its ability to induce a closing of the enzymes phosphate-binding loop
KM: 0.005 mM for TMP (pH 7.5, 25°C); 0.006 mM for ATP (pH 7.5, 25°C, reaction with dTMP); 0.008 mM for 3'-fluoro-3'-deoxythymidine 5'-monophosphate (pH 7.5, 25°C); 0.012 mM for 3'-azido-3'-deoxythymidine 5'-monophosphate (pH 7.5, 25°C); 0.012 mM for 2',3'-didehydro-2',3'-dideoxythymidine 5'-monophosphate (pH 7.5, 25°C); 0.027 mM for ATP (pH 7.5, 25°C, reaction with 3'-fluoro-3'-deoxythymidine 5'-monophosphate); 0.033 mM for ATP (pH 7.5, 25°C, reaction with 2',3'-didehydro-2',3'-dideoxythymidine 5'-monophosphate); 0.069 mM for ATP (pH 7.5, 25°C, reaction with 3'-azido-3'-deoxythymidine 5'-monophosphate)
kcat: 0.01 s-1 for 3'-azido-3'-deoxythymidine 5'-monophosphate (pH 7.5, 25°C); 0.03 s-1 for 3'-fluoro-3'-deoxythymidine 5'-monophosphate (pH 7.5, 25°C); 0.03 s-1 for ddTMP (pH 7.5, 25°C); 0.09 s-1 for 2',3'-didehydro-2',3'-dideoxythymidine 5'-monophosphate (pH 7.5, 25°C); 0.14 s-1 for 3'-amino-3'-deoxythymidine 5'-monophosphate (pH 7.5, 25°C); 0.4 s-1 for TMP (pH 7.5, 25°C)

Chenal-FRancisque, V.; Tourneux, L.; carniel, E.; Christova, P.; de la Sierra, I.; Barzu, O.; Gilles, A.M. The highly similar TMP kinase of Yersinia pestis and Escherichia coli differ markedly in their ATTMP phosphorylating activity (1999), Eur. J. Biochem., 265, 112-119.
Organisms: Escherichia coli, Yersinia pestis
Natural substrates and products: key enzyme in nucleotide synthesis [Escherichia coli, Yersinia pestis]
Substrates and products: ATP + 2',3'-didehydro-2',3'-dideoxythymidine 5'-monophosphate -> ADP + 2',3'-didehydro-2',3'-dideoxythymidine 5'-diphosphate [Escherichia coli, Yersinia pestis]; ATP + 3'-azido-3'-deoxythymidine 5'-monophosphate -> ADP + 3'-azido-3'-deoxythymidine 5'-diphosphate (good substrate) [Escherichia coli]; ATP + 3'-azido-3'-deoxythymidine 5'-monophosphate -> ADP + 3'-azido-3'-deoxythymidine 5'-diphosphate (Vmax is 100 times lower than with dTMP) [Yersinia pestis]; ATP + 5-bromo-2'-deoxyuridine 5'-monophosphate -> ADP + 5-bromo-2'-deoxyuridine 5'-diphosphate [Escherichia coli, Yersinia pestis]; ATP + dTMP -> ADP + dTDP [Escherichia coli, Yersinia pestis]; ATP + dUMP -> ADP + dUDP [Escherichia coli, Yersinia pestis]; CTP + dTMP -> CDP + dTDP [Escherichia coli, Yersinia pestis]; dATP + dTMP -> dADP + dTDP [Escherichia coli, Yersinia pestis]; GTP + dTMP -> GDP + dTDP [Escherichia coli, Yersinia pestis]; ITP + dTMP -> IDP + dTDP (1% of the activity with ATP and TMP) [Yersinia pestis]; ITP + dTMP -> IDP + dTDP (2% of the activity with ATP and TMP) [Escherichia coli]; UTP + dTMP -> UDP + dTDP (2.5% of the activity with ATP and TMP) [Yersinia pestis]; UTP + dTMP -> UDP + dTDP (13% of the activity with ATP and TMP) [Escherichia coli]
KM: 0.015 mM for TMP (pH 7.4, 30°C) [Escherichia coli]; 0.045 mM for TMP (pH 7.4, 30°C) [Yersinia pestis]; 0.08 mM for 5-bromo-2'-deoxyuridine 5'-monophosphate (pH 7.4, 30°C) [Escherichia coli]; 0.09 mM for 3'-azido-3'-deoxythymidine 5'-monophosphate (pH 7.4, 30°C) [Yersinia pestis]; 0.1 mM for 5-bromo-2'-deoxyuridine 5'-monophosphate (pH 7.4, 30°C) [Yersinia pestis]; 0.17 mM for 3'-azido-3'-deoxythymidine 5'-monophosphate (pH 7.4, 30°C) [Escherichia coli, Yersinia pestis]; 0.22 mM for 2',3'-didehydro-2',3'-dideoxythymidine 5'-monophosphate (pH 7.4, 30°C) [Escherichia coli]; 0.27 mM for 2',3'-didehydro-2',3'-dideoxythymidine 5'-monophosphate (pH 7.4, 30°C) [Yersinia pestis]; 2.5 mM for dUMP (pH 7.4, 30°C) [Escherichia coli]; 3.8 mM for dUMP (pH 7.4, 30°C) [Yersinia pestis]
Thermal stability: the denaturation temperature of the enzyme increase by 2.9°C in the presence of 5 mM ATP and by 8°C in the presence of 5 mM dTMP [Yersinia pestis]; 49 °C (Tm-value) [Yersinia pestis]; 57 °C (Tm-value) [Escherichia coli]
Cloning: expression in Escherichia coli [Yersinia pestis]

Tourneux, L.; Bucurenci, N.; Lascu, I.; sakamoto, H.; Briand, G.; Gilles, A.M. Substitution of an alanine residue for glycine 146 in TMP kinase from Escherichia coli is responsible for bacterial hypersensitivity to bromodeoxyuridine (1998), J. Bacteriol., 180, 4291-4293.
Organisms: Escherichia coli
Substrates and products: ATP + 5-bromo-2'-deoxyuridine 5'-monophosphate -> ADP + 5-bromo-2'-deoxyuridine 5'-diphosphate; ATP + dTMP -> ADP + dTDP; ATP + dUMP -> ADP + dUDP
KM: 0.015 mM for TMP (pH 7.4, 30°C, wild-type enzyme); 0.04 mM for ATP (pH 7.4, 30°C, independent of cosubstrate); 0.08 mM for 5-bromo-2'-deoxyuridine 5'-monophosphate (pH 7.4, 30°C, wild-type enzyme); 0.25 mM for dTMP (pH 7.4, 30°C, mutant enzyme G146A); 0.28 mM for 5-bromo-2'-deoxyuridine 5'-monophosphate (pH 7.4, 30°C, mutant enzyme G146A); 2.5 mM for dUMP (pH 7.4, 30°C, wild-type enzyme); 4 mM for dUMP (pH 7.4, 30°C, mutant enzyme G146A)
Variants: G146A (mutation is accompanied by a small but significant enhancement of the thermodynamic stability, midpoint denaturation temperature is 3°C higher than that of the wild-type enzyme, midpoint transition is 3.3 M urea, compared to 3.0 M for the wild-type enzyme)
Subunits: dimer (2 * 23779, electrospray ionization mass spectrometry, wild-type enzyme); dimer (2 * 23794, electrospray ionization mass spectrometry, G146A mutant enzyme)
Molecular weight: 23779 Da (2 * 23779, electrospray ionization mass spectrometry, wild-type enzyme); 23794 Da (2 * 23794, electrospray ionization mass spectrometry, G146A mutant enzyme); 48000 Da (gel filtration)
Thermal stability: 57 °C (midpoint denaturation temperature for wild-type enzyme); 60 °C (midpoint denaturation temperature for the G146A mutant enzyme)
Stability: midpoint transition is 3.0 M urea for the wild-type enzyme and 3.3 M for the G146A mutant enzyme
Cloning: expression of wild-type enzyme and G146A variant in Escherichia coli BL21(DE3)/pDIA17

Petit, C.M.; Koretke, K.K. Characterization of Streptococcus pneumoniae thymidylate kinase: steady-state kinetics of the forward reaction and isothermal titration calorimetry (2002), Biochem. J., 363, 825-831.
Organisms: Streptococcus pneumoniae
Natural substrates and products: ATP + dTMP -> ADP + dTDP (reaction in both the de novo and salvage pathways of dTTP synthesis)
Substrates and products: ATP + 3'-azido-3'-deoxythymidine 5'-monophosphate -> ADP + 3'-azido-3'-deoxythymidine 5'-diphosphate (no activity); ATP + dTMP -> ADP + dTDP; ATP + dUMP -> ADP + dUDP (15% of the activity with dTMP); CTP + dTMP -> CDP + dTDP (20% of the activity with ATP); dATP + dTMP -> dADP + dTDP (80% of the activity with ATP)
Inhibitors (-): ADP (ADP[beta-S]); dTDP; dTMP
Ki: 0.047 mM for ADP (pH 8.5, 25°C, with ATP as variable substrate); 0.16 mM for dTMP (pH 8.5, 25°C, dTMP as variable substrate); 0.415 mM for ADP (pH 8.5, 25°C, with dTMP as variable substrate)
KM: 0.066 mM for dTMP (pH 8.5, 25°C); 0.235 mM for ATP (pH 8.5, 25°C)
kcat: 8.9 s-1 for ATP (pH 8.5, 25°C); 8.9 s-1 for dTMP (pH 8.5, 25°C)
pH optimum: 8.5
pH range: 7-9.5 (pH 7.0: about 40% of maximal activity, pH 9.5: about 55% of maximal activity)
Cloning: histidine-tagged enzyme, overexpression in Escherichia coli

Fioravanti, E.; Haouz, A.; Ursby, T.; Munier-Lehmann, H.; Delarue, M.; Bourgeois, D. Mycobacterium tuberculosis thymidylate kinase: structural studies of intermediates along the reaction pathway (2003), J. Mol. Biol., 327, 1077-1092.
Organisms: Mycobacterium tuberculosis
Protein: tmk (P9WKE1)
Application: medicine (the enzyme is a promising target for developing drugs against tuberculosis because the configuration of its active site is unique in the TMPK family)

terentyev, L.L.; Terentyeva, N.A.; Rasskazov, V.A. Purification and some properties of thymidylate kinase from sea urchin (1999), Biochemistry, 64, 80-85.
Organisms: Strongylocentrotus intermedius
Substrates and products: ATP + dCMP -> ADP + dCDP; ATP + dTMP -> ADP + dTDP; dCTP + dTMP -> dCDP + dTDP; dTTP + dTMP -> dTDP
Metals and ions: Ca2+ (can partially replace Mg2+ in activation); Cd2+ (can partially replace Mg2+ in activation); Co2+ (can partially replace Mg2+ in activation); Mg2+ (activity is maximal in presence of 2-5 mM ATP and 10 mM MgCl2); Mn2+ (can partially replace Mg2+ in activation)
Inhibitors (-): Cu2+; Fe2+; Zn2+
Source tissue: egg
Molecular weight: 100000 Da
pH optimum: 8-8.5

Jacobsson, B.; Britton, S.; Törnevik, Y.; Eriksson, S. Decreas in thymidylate kinase activity in peripheral blood mononuclear cells from HIV-infected individuals (1998), Biochem. Pharmacol., 56, 389-395.
Organisms: Homo sapiens
Source tissue: peripheral blood mononuclear cell (from HIV-infected patients and healthy noninfected individuals. Enzyme activity is 10fold lower in extracts from infected as compared to uninfected persons)

Munier-lehmann, H.; Chaffotte, A.; Pochet, S.; Labesse, G. Thymidylate kinase of Mycobacterium tuberculosis: a chimera sharing properties common to eukaryotic and bacterial enzymes (2001), Protein Sci., 10, 1195-1205.
Organisms: Mycobacterium tuberculosis
Substrates and products: ATP + dTMP -> ADP + dTDP
Inhibitors (-): 3'-azido-3'-deoxythymidine 5'-monophosphate (potent competitive inhibitor); 3'-azido-3'-deoxythymidine monophosphate; 5-methyl iso-dCMP (competitive)
Ki: 0.02 mM for 3'-azido-3'-deoxythymidine monophosphate (pH 7.4, 30°C); 0.13 mM for 5-methyl iso-dCMP (pH 7.4, 30°C)
KM: 0.0045 mM for dTMP (pH 7.4, 30°C); 0.1 mM for ATP (pH 7.4, 30°C)
Subunits: dimer (2 * 22635, electrospray ionization mass spectrometry)
Molecular weight: 22635 Da (2 * 22635, electrospray ionization mass spectrometry); 46600 Da (sedimentation equilibrium ultracentrifugation)
Thermal stability: 65 °C (10 min, 50% inactivation, irreversible)
Stability: dissociation of the native dimeric species of the enzyme occurs at an urea concentration of around 4 M, leading to the accumulation of partially folded monomers that unfold totally at urea concentrations above 5.5 M
Cloning: overexpression in Escherichia coli

Ostermann, N.; Schlichting, I.; Brundiers, R.; Konrad, M.; Reinstein, J.; Veit, T.; Goody, R.S.; Lavie, A. Insights into the phosphoryltransfer mechanism of human thymidylate kinase gained from crystal structures of enzyme complexes along the reaction coordinate (2000), Structure, 8, 629-642.
Organisms: Homo sapiens
Crystal structure: vapor diffusion method using hanging-drop geometry, crystal structures of the enzyme with dTMP and ADP, dTMP and AppNHp, dTMP with ADP and AlF3, dTDP and ADP, and TP5A

Fioravanti, E.; Adam, V.; Munier-Lehmann, H.; Bourgeois, D. The crystal structure of Mycobacterium tuberculosis thymidylate kinase in complex with 3'-azidodeoxythymidine monophosphate suggests a mechanism for competitive inhibition (2005), Biochemistry, 44, 130-137.
Organisms: Mycobacterium tuberculosis
Protein: tmk (P9WKE1)
Natural substrates and products: ATP + dTMP <=> ADP + dTDP (involved in dTTP metabolism, essential for cell proliferation)
Substrates and products: ATP + dTMP <=> ADP + dTDP
Metals and ions: Mg2+ (bound to enzyme, displacement of Mg2+ is responsible for inhibitory effect of 3-azido-3-deoxythymidine 5'-monophosphate)
Inhibitors (-): 3'-azido-3'-deoxythymidine; 3'-azido-3'-deoxythymidine 5'-monophosphate; deoxythymidine
Subunits: dimer (crystal structure analysis)
Crystal structure: cocrystals with 3-azido-3-deoxythymidine 5'-monophosphate and deoxythymidine
Application: drug development (potential target for the development of antituberculosis drugs)

Pochet, S.; Dugue, L.; Labesse, G.; Delepierre, M.; Munier-Lehmann, H. Comparative study of purine and pyrimidine nucleoside analogues acting on the thymidylate kinases of Mycobacterium tuberculosis and of humans (2003), ChemBioChem, 4, 742-747.
Organisms: Homo sapiens, Mycobacterium tuberculosis
Natural substrates and products: ATP + dTMP -> ADP + dTDP (involved in dTTP metabolism, essential for cell proliferation) [Homo sapiens, Mycobacterium tuberculosis]
Substrates and products: ATP + dTMP -> ADP + dTDP [Homo sapiens, Mycobacterium tuberculosis]
Inhibitors (-): 5-bromo-2'-deoxyuridine [Homo sapiens]; 5-bromo-2'-deoxyuridine (potential inhibitor with high selectivity between bacterial and human enzyme) [Mycobacterium tuberculosis]; 5-chloro-2'-deoxyuridine [Homo sapiens]; 5-chloro-2'-deoxyuridine (potential inhibitor with high selectivity between bacterial and human enzyme) [Mycobacterium tuberculosis]; 5-fluoro-2'-deoxyuridine (not inhibitory at 4 mM) [Homo sapiens]; 5-fluoro-2'-deoxyuridine (potential inhibitor with high selectivity between bacterial and human enzyme) [Mycobacterium tuberculosis]; 5-iodo-2'-deoxyuridine [Homo sapiens]; 5-iodo-2'-deoxyuridine (potential inhibitor with high selectivity between bacterial and human enzyme) [Mycobacterium tuberculosis]; deoxythymidine [Homo sapiens]; deoxythymidine (potential inhibitor with high selectivity between bacterial and human enzyme) [Mycobacterium tuberculosis]; dGMP (competitive) [Mycobacterium tuberculosis]
Ki: 0.005 mM for 5-bromo-2'-deoxyuridine (pH 7.4, 30°C) [Mycobacterium tuberculosis]; 0.01 mM for 5-chloro-2'-deoxyuridine (pH 7.4, 30°C) [Mycobacterium tuberculosis]; 0.027 mM for deoxythymidine (pH 7.4, 30°C) [Mycobacterium tuberculosis]; 0.033 mM for 5-iodo-2'-deoxyuridine (pH 7.4, 30°C) [Mycobacterium tuberculosis]; 0.117 mM for dGMP (pH 7.4, 30°C) [Mycobacterium tuberculosis]; 0.18 mM for deoxythymidine (pH 7.4, 30°C) [Homo sapiens]; 0.212 mM for 5-fluoro-2'-deoxyuridine (pH 7.4, 30°C) [Mycobacterium tuberculosis]; 0.214 mM for 5-bromo-2'-deoxyuridine (pH 7.4, 30°C) [Homo sapiens]; 0.35 mM for 5-iodo-2'-deoxyuridine (pH 7.4, 30°C) [Homo sapiens]; 0.375 mM for 5-chloro-2'-deoxyuridine (pH 7.4, 30°C) [Homo sapiens]
KM: 0.005 mM for dTMP (pH 7.4, 30°C) [Homo sapiens]
Cloning: expressed as His-tag fusion protein in Escherichia coli BL21(DE3) [Homo sapiens]
Purification: recombinant protein using His-tag [Homo sapiens]
Application: drug development (potential target for the development of new antituberculosis drugs due to the low sequence similarity with the human enzyme) [Mycobacterium tuberculosis]

Haouz, A.; Vanheusden, V.; Munier-Lehmann, H.; Froeyen, M.; Herdewijn, P.; Van Calenbergh, S.; Delarue, M. Enzymatic and structural analysis of inhibitors designed against Mycobacterium tuberculosis thymidylate kinase. New insights into the phosphoryl transfer mechanism (2003), J. Biol. Chem., 278, 4963-4971.
Organisms: Mycobacterium tuberculosis
Protein: tmk (P9WKE1)
Natural substrates and products: ATP + TMP -> ADP + TDP (involved in TTP metabolism)
Substrates and products: ATP + TMP -> ADP + TDP
Metals and ions: Mg2+ (bound to enzyme, displacement of Mg2+ might be responsible for inhibitory effect of the enzyme inhibitors)
Inhibitors (-): 3'-azido-3'-deoxythymidine 5'-monophosphate (potential inhibitor); azido-TMP; several different TMP analogues tested and found to be inhibitory; P1,P5-di(adenosine-5')pentaphosphate (potential inhibitor)
Ki: 0.03 mM for P1,P5-di(adenosine-5')pentaphosphate (pH 7.5); 0.05 mM for 3'-azido-3'-deoxythymidine 5'-monophosphate (pH 7.5)
KM: 0.04 mM for TMP (pH 7.5); 0.1 mM for ATP (pH 7.5)
Subunits: dimer (homodimer)
Crystal structure: cocrystallization with TMP and potential inhibitors
Cloning: expressed in Escherichia coli
Application: drug development (potential target for antituberculosis drugs)

Vanheusden, V.; Munier-Lehmann, H.; Froeyen, M.; Busson, R.; Rozenski, J.; Herdewijn, P.; Van Calenbergh, S. Discovery of bicyclic thymidine analogues as selective and high-affinity inhibitors of Mycobacterium tuberculosis thymidine monophosphate kinase (2004), J. Med. Chem., 47, 6187-6194.
Organisms: Homo sapiens, Mycobacterium tuberculosis
Protein: tmk (P9WKE1) [Mycobacterium tuberculosis]
Natural substrates and products: ATP + dTMP -> ADP + dTDP (involved in dTTP metabolism, essential for cell proliferation) [Homo sapiens, Mycobacterium tuberculosis]
Substrates and products: ATP + 3'-azido-3'-deoxythymidine monophosphate -> ADP + 3'-azido-3'-deoxythymidine diphosphate [Homo sapiens]; ATP + dTMP -> ADP + dTDP [Homo sapiens, Mycobacterium tuberculosis]
Metals and ions: Mg2+ (bound to enzyme, displacement of Mg2+ might be responsible for inhibitory effect of the enzyme inhibitors) [Mycobacterium tuberculosis]
Inhibitors (-): 1,3-bis[[(2S,3R,5R)-2-methyl-5-(5-methyl-2,4-dioxo-3,4-dihydropyrimidin-1(2H)-yl)tetrahydrofuran-3-yl]methyl]urea [Homo sapiens, Mycobacterium tuberculosis]; 1-[(4aR,5S,7R,7aR)-5-(hydroxymethyl)-2-oxohexahydro-2H-furo[3,4-e][1,3]oxazin-7-yl]-5-methylpyrimidine-2,4(1H,3H)-dione [Homo sapiens, Mycobacterium tuberculosis]; 1-[(4aR,5S,7R,7aR)-5-(hydroxymethyl)-2-thioxohexahydro-2H-furo[3,4-e][1,3]oxazin-7-yl]-5-methylpyrimidine-2,4(1H,3H)-dione [Homo sapiens, Mycobacterium tuberculosis]; 2',5'-difluoro-3'-azidomethylthymidine [Mycobacterium tuberculosis]; 2'-chlorothymidine 5'-monophosphate [Mycobacterium tuberculosis]; 2'-fluorothymidine 5'-monophosphate [Mycobacterium tuberculosis]; 3'-(aminomethyl)-2'-chloro-3'-deoxythymidine [Mycobacterium tuberculosis]; 3'-(aminomethyl)-3'-deoxythymidine [Homo sapiens, Mycobacterium tuberculosis]; 3'-(azidomethyl)-2'-chloro-3'-deoxythymidine [Mycobacterium tuberculosis]; 3'-(azidomethyl)-3'-deoxy-2'-fluorothymidine [Mycobacterium tuberculosis]; 3'-(azidomethyl)-3'-deoxy-alpha-D-ribosyl-thymine [Homo sapiens, Mycobacterium tuberculosis]; 3'-(azidomethyl)-3'-deoxythymidine [Homo sapiens, Mycobacterium tuberculosis]; 3'-azido-3'-deoxythymidine [Mycobacterium tuberculosis]; 3'-azido-3'-deoxythymidine 5'-monophosphate (potential inhibitor of the bacterial enzyme, not inhibitory in human) [Mycobacterium tuberculosis]; 3'-azido-3'-deoxythymidine 5'-phosphate [Mycobacterium tuberculosis]; 3'-deoxythymidine 5'-monophosphate [Mycobacterium tuberculosis]; dTMP [Homo sapiens, Mycobacterium tuberculosis]; 3-azido-3-deoxythymidine monophosphate is not inhibitory, various thymine derivatives tested and found to inhibit activity to different extents [Homo sapiens]; 3'-(aminomethyl)-3'-deoxy-2'-fluorothymidine is not inhibitory at 1 mM; 3-azido-3-deoxythymidine monophosphate is not inhibitory, various thymine derivatives tested and found to inhibit activity to different extents [Mycobacterium tuberculosis]; thymidine [Homo sapiens, Mycobacterium tuberculosis]
Ki: 0.0035 mM for 1-[(4aR,5S,7R,7aR)-5-(hydroxymethyl)-2-thioxohexahydro-2H-furo[3,4-e][1,3]oxazin-7-yl]-5-methylpyrimidine-2,4(1H,3H)-dione [Mycobacterium tuberculosis]; 0.0045 mM for dTMP [Mycobacterium tuberculosis]; 0.005 mM for dTMP [Homo sapiens]; 0.01 mM for 3'-azido-3'-deoxythymidine 5'-phosphate (pH 7.4) [Mycobacterium tuberculosis]; 0.0135 mM for 1-[(4aR,5S,7R,7aR)-5-(hydroxymethyl)-2-oxohexahydro-2H-furo[3,4-e][1,3]oxazin-7-yl]-5-methylpyrimidine-2,4(1H,3H)-dione [Mycobacterium tuberculosis]; 0.019 mM for 2'-chlorothymidine 5'-monophosphate [Mycobacterium tuberculosis]; 0.027 mM for thymidine [Mycobacterium tuberculosis]; 0.029 mM for 1,3-bis[[(2S,3R,5R)-2-methyl-5-(5-methyl-2,4-dioxo-3,4-dihydropyrimidin-1(2H)-yl)tetrahydrofuran-3-yl]methyl]urea [Mycobacterium tuberculosis]; 0.04 mM for 3'-(azidomethyl)-3'-deoxythymidine [Mycobacterium tuberculosis]; 0.043 mM for 2'-fluorothymidine 5'-monophosphate [Mycobacterium tuberculosis]; 0.057 mM for 3'-(aminomethyl)-3'-deoxythymidine [Mycobacterium tuberculosis]; 0.08 mM for 2',5'-difluoro-3'-azidomethylthymidine [Mycobacterium tuberculosis]; 0.165 mM for 3'-(azidomethyl)-3'-deoxy-2'-fluorothymidine [Mycobacterium tuberculosis]; 0.18 mM for thymidine [Homo sapiens]; 0.18 mM for 3'-(azidomethyl)-2'-chloro-3'-deoxythymidine [Mycobacterium tuberculosis]; 0.22 mM for 3'-(aminomethyl)-3'-deoxythymidine [Homo sapiens]; 0.39 mM for 3'-(aminomethyl)-2'-chloro-3'-deoxythymidine [Mycobacterium tuberculosis]; 0.7 mM for 1-[(4aR,5S,7R,7aR)-5-(hydroxymethyl)-2-thioxohexahydro-2H-furo[3,4-e][1,3]oxazin-7-yl]-5-methylpyrimidine-2,4(1H,3H)-dione [Homo sapiens]; 1.04 mM for 3'-(azidomethyl)-3'-deoxythymidine [Homo sapiens]; 1.1 mM for 1-[(4aR,5S,7R,7aR)-5-(hydroxymethyl)-2-oxohexahydro-2H-furo[3,4-e][1,3]oxazin-7-yl]-5-methylpyrimidine-2,4(1H,3H)-dione [Homo sapiens]
KM: 0.0045 mM for dTMP (pH 7.4) [Mycobacterium tuberculosis]; 0.005 mM for dTMP (pH 7.4) [Homo sapiens]; 0.012 mM for 3'-azido-3'-deoxythymidine monophosphate (pH 7.4) [Homo sapiens]
Cloning: expressed in Escherichia coli [Homo sapiens, Mycobacterium tuberculosis]
Application: drug development (potential target for the development of new antituberculosis drugs due to the low sequence similarity with the human enzyme) [Mycobacterium tuberculosis]
Names used: TMPK [Homo sapiens, Mycobacterium tuberculosis]